EGFR1 (part 1 of 2)

Organism: Homo sapiens
Source: NetPath (Pathway Commons 12)

Steps (the source gives no order; links and order are inferred where one step's product is used by another), 809 in all:

Reaction 1: Transport
Moves between compartments (not named in the source): STXBP1
References, PMID: 14744865
Leads to: step 2

Reaction 2: Transport
Moves between compartments (not named in the source): STXBP1
References, PMID: 14744865
Leads to: step 1

Reaction 3: Transport
Moves between compartments (not named in the source): SPG20 (SPART)
References, PMID: 17332501
Leads to: step 4

Reaction 4: Ubiquitination
SPG20 (SPART) -> SPG20 (SPART) {ubiquitinated lysine} [Endosome]

Reaction 5: Transport
Moves between compartments (not named in the source): MAPK3
References, PMID: 18268018, 20032199
Leads to: step 6, step 7

Reaction 6: Phosphorylation
TGIF1 -> TGIF1 {O-phospho-L-threonine at 364, O-phospho-L-threonine at 368} [Nucleus]
Catalysed by: MAPK3
References, PMID: 11226163

Reaction 7: Phosphorylation
JUND -> JUND {O-phospho-L-serine at 100} [Nucleus]
Catalysed by: MAPK3
References, PMID: 14676207

Reaction 8: Transport
Moves between compartments (not named in the source): MAPK1
References, PMID: 12149268, 18268018, 12220502
Leads to: step 9, step 10, step 11, step 12

Reaction 9: Phosphorylation
TGIF1 -> TGIF1 {O-phospho-L-threonine at 364, O-phospho-L-threonine at 368} [Nucleus]
Catalysed by: MAPK1
References, PMID: 11226163

Reaction 10: Phosphorylation
KLF11 -> KLF11 {O-phospho-L-serine at 124, O-phospho-L-serine at 166, O-phospho-L-threonine at 73, O-phospho-L-serine at 111} [Nucleus]
Catalysed by: MAPK1
References, PMID: 12006497

Reaction 11: Phosphorylation
JUND -> JUND {O-phospho-L-serine at 100} [Nucleus]
Catalysed by: MAPK1
References, PMID: 14676207

Reaction 12: Phosphorylation
RPS6KA5 -> RPS6KA5 {O-phospho-L-serine at 360, O-phospho-L-threonine at 581}
Catalysed by: MAPK1
References, PMID: 9687510

Reaction 13: Transport
Moves between compartments (not named in the source): FOXO1
References, PMID: 11030146
Leads to: step 14

Reaction 14: Phosphorylation
FOXO1 -> FOXO1 {O-phospho-L-threonine at 24} [cytoplasm]

Reaction 15: Transport
Moves between compartments (not named in the source): APPL1
References, PMID: 15016378
Leads to: step 16

Reaction 16: Transport
Moves between compartments (not named in the source): APPL1
References, PMID: 15016378

Reaction 17: Transport
Moves between compartments (not named in the source): CAV1
References, PMID: 19641024
Leads to: step 18

Reaction 18: Phosphorylation
CAV1 -> CAV1 {O4'-phospho-L-tyrosine at 6, O4'-phospho-L-tyrosine at 14, O4'-phospho-L-tyrosine at 25} [Endosome]

Reaction 19: Binding
Participants: INPPL1, EGFR
References, PMID: 19770167, 11349134

Reaction 20: Binding
Participants: RAB5A, USP6NL
References, PMID: 11099046, 12399475

Reaction 21: Binding
Participants: RGS16, EGFR
References, PMID: 11602604, 12588871

Reaction 22: Binding
Participants: CBLC, SPRY2
References, PMID: 12234920

Reaction 23: Binding
Participants: EGFR, ARF4
References, PMID: 12446727

Reaction 24: Binding
Participants: PLEC, EGFR
References, PMID: 12577067

Reaction 25: Binding
Participants: EPPK1, EGFR
References, PMID: 12577067

Reaction 26: Binding
Participants: KRT17, EGFR
References, PMID: 12577067

Reaction 27: Binding
Participants: KRT8, EGFR
References, PMID: 12577067

Reaction 28: Binding
Participants: SNRPD2, EGFR
References, PMID: 12577067

Reaction 29: Binding
Participants: MPRIP:KRT17:KRT8:SHC1:AP2S1:AP2A1 [cytoplasm], EGFR
Where:
  MPRIP:KRT17:KRT8:SHC1:AP2S1:AP2A1 = complex of MPRIP, KRT17, KRT8, SHC1, AP2S1, AP2A1, CBLB, SOS1, VAV3, VAV2, KRT7, GRB2, IQGAP1, EPPK1, PLEC, SNRPD2, SMU1, HIST3H3 (H3-4), AP2B1, RACGAP1, CD59, PTPN11, KRT18
References, PMID: 12577067

Reaction 30: Binding
Participants: MAP2K5, PRKCI
References, PMID: 11158308

Reaction 31: Binding
Participants: WNK1, MAP3K3
References, PMID: 14681216

Reaction 32: Binding
Participants: MAP3K2, WNK1
References, PMID: 14681216

Reaction 33: Binding
Participants: MAPK7, PTPRR
References, PMID: 12042304

Reaction 34: Binding
Participants: SHC1, SRC
References, PMID: 10971656, 12048194

Reaction 35: Binding
Participants: CAV1, DNM1
References, PMID: 11956154

Reaction 36: Transport
Moves between compartments (not named in the source): BCAR1
References, PMID: 10692442

Reaction 37: Transport
Moves between compartments (not named in the source): PTPN6
References, PMID: 15578567

Reaction 38: Transport
Moves between compartments (not named in the source): EPS15
References, PMID: 17332501, 15465819

Reaction 39: Transport
Moves between compartments (not named in the source): EGFR
References, PMID: 12230472, 19531065, 19723633, 18854019, 19637756

Reaction 40: Transport
Moves between compartments (not named in the source): SH2D3C
References, PMID: 10692442

Reaction 41: Transport
Moves between compartments (not named in the source): SH3GL2
References, PMID: 14684745

Reaction 42: Binding
Participants: CDH1, CAV1
References, PMID: 19641024

Reaction 43: Binding
Participants: NEDD4, TNK2
References, PMID: 20086093

Reaction 44: Binding
Participants: SP1, JUN
References, PMID: 10973489

Reaction 45: Transport
Moves between compartments (not named in the source): SLC12A7
References, PMID: 19887603

Reaction 46: Transport
Moves between compartments (not named in the source): PIAS3
References, PMID: 19903771

Reaction 47: Binding
Participants: MAPK1, FRS3
References, PMID: 15485655

Reaction 48: Transport
FLOT2:FLOT1 [plasma membrane] -> FLOT2:FLOT1 [Endosome]
Where:
  FLOT2:FLOT1 = complex of FLOT2, FLOT1
References, PMID: 19318123

Reaction 49: Transport
PPP2R3A:INPPL1 [cytoplasm] -> INPPL1:PPP2R3A [plasma membrane]
Where:
  PPP2R3A:INPPL1 = complex of PPP2R3A, INPPL1
  INPPL1:PPP2R3A = complex of INPPL1, PPP2R3A
References, PMID: 19825976

Reaction 50: Transport
Moves between compartments (not named in the source): PLCE1
References, PMID: 11022048

Reaction 51: Transport
Moves between compartments (not named in the source): IL17RD
References, PMID: 18096367

Reaction 52: Transport
Moves between compartments (not named in the source): ACTN4
References, PMID: 18215660

Reaction 53: Transport
Moves between compartments (not named in the source): NFKB1
References, PMID: 18215660

Reaction 54: Transport
Moves between compartments (not named in the source): RELA
References, PMID: 18215660

Reaction 55: Transport
Moves between compartments (not named in the source): TP53
References, PMID: 18363968

Reaction 56: Transport
Moves between compartments (not named in the source): CLTC
References, PMID: 18363968

Reaction 57: Transport
Moves between compartments (not named in the source): SERPINB3
References, PMID: 18395003

Reaction 58: Transport
Moves between compartments (not named in the source): AKT1
References, PMID: 18587642

Reaction 59: Transport
Moves between compartments (not named in the source): ARHGEF4
References, PMID: 18653540

Reaction 60: Transport
Moves between compartments (not named in the source): SNX5
References, PMID: 18854019, 15561769

Reaction 61: Transport
Moves between compartments (not named in the source): SLC5A5
References, PMID: 18997042

Reaction 62: Transport
Moves between compartments (not named in the source): SP1
References, PMID: 19169273

Reaction 63: Transport
Moves between compartments (not named in the source): FLOT1
References, PMID: 19318123

Reaction 64: Transport
Moves between compartments (not named in the source): FLOT2
References, PMID: 19318123, 17213334

Reaction 65: Binding
Participants: GAB1, PIK3R3:PIK3R2:PIK3CB:PIK3CA:PIK3R1:PIK3CD [cytoplasm]
Where:
  PIK3R3:PIK3R2:PIK3CB:PIK3CA:PIK3R1:PIK3CD = complex of PIK3R3, PIK3R2, PIK3CB, PIK3CA, PIK3R1, PIK3CD, PIK3CG
References, PMID: 8596638

Reaction 66: Binding
Participants: MYC, CEBPA
References, PMID: 12873812

Reaction 67: Binding
Participants: EGFR
References, PMID: 19531499, 2783412, 3494473, 3257758, 8639530, 1988447, 1856216

Reaction 68: Binding
Participants: HSPA4, PTPN11
References, PMID: 17395158

Reaction 69: Binding
Participants: MAPK7, GJA1
References, PMID: 12637502

Reaction 70: Binding
Participants: EGFR, KRT7
References, PMID: 12577067

Reaction 71: Binding
Participants: KRT18, EGFR
References, PMID: 12577067

Reaction 72: Transport
Moves between compartments (not named in the source): PLD1
References, PMID: 12429840

Reaction 73: Transport
Moves between compartments (not named in the source): SHC1
References, PMID: 9544989

Reaction 74: Transport
Moves between compartments (not named in the source): RAF1
References, PMID: 8662667

Reaction 75: Transport
Moves between compartments (not named in the source): RPS6KA3
References, PMID: 10436156

Reaction 76: Transport
Moves between compartments (not named in the source): DUSP1
References, PMID: 12503606

Reaction 77: Transport
Moves between compartments (not named in the source): ELF3
References, PMID: 1651323

Reaction 78: Transport
Moves between compartments (not named in the source): SMAD3
References, PMID: 10197981

Reaction 79: Transport
Moves between compartments (not named in the source): SMAD2
References, PMID: 10197981

Reaction 80: Transport
Moves between compartments (not named in the source): STAT5A
References, PMID: 10358079

Reaction 81: Binding
Participants: SOCS1, EGFR
References, PMID: 12070153

Reaction 82: Binding
Participants: PEBP1, MAP2K1
References, PMID: 10757792

Reaction 83: Transport
Moves between compartments (not named in the source): ZNF259 (ZPR1)
References, PMID: 9852145

Reaction 84: Transport
Moves between compartments (not named in the source): STAT2
References, PMID: 9950769

Reaction 85: Transport
Moves between compartments (not named in the source): STAT1
References, PMID: 9312905

Reaction 86: Transport
Moves between compartments (not named in the source): EEF1A1
References, PMID: 9852145

Reaction 87: Transport
Moves between compartments (not named in the source): MAP2K1
References, PMID: 11753637

Reaction 88: Transport
Moves between compartments (not named in the source): APPL2
References, PMID: 15016378

Reaction 89: Binding
Participants: MTA2, APPL1
References, PMID: 15016378

Reaction 90: Binding
Participants: MAPK1, JUN
References, PMID: 14676207

Reaction 91: Binding
Participants: STAT5B, EGFR
References, PMID: 16729043, 10558875

Reaction 92: Transport
Moves between compartments (not named in the source): STAT3
References, PMID: 20067773, 15059889, 12628925

Reaction 93: Transport
Moves between compartments (not named in the source): ARF4
References, PMID: 12446727

Reaction 94: Transport
Moves between compartments (not named in the source): EGF
References, PMID: 3012531

Reaction 95: Transport
Moves between compartments (not named in the source): EGF
References, PMID: 3012531

Reaction 96: Transport
Moves between compartments (not named in the source): EGFR
References, PMID: 20067773, 15950906, 11533659

Reaction 97: Transport
Moves between compartments (not named in the source): GAB1
References, PMID: 10648629

Reaction 98: Transport
Moves between compartments (not named in the source): PRKCA
References, PMID: 12878187

Reaction 99: Transport
Moves between compartments (not named in the source): MAP3K2
References, PMID: 15075238

Reaction 100: Transport
Moves between compartments (not named in the source): PLCG2
References, PMID: 11331309

Reaction 101: Transport
Moves between compartments (not named in the source): PLCG1
References, PMID: 11331309

Reaction 102: Binding
Participants: STAT3, EGFR
References, PMID: 14498832, 15950906, 20032199

Reaction 103: Binding
Participants: EGFR, YWHAZ:VAV2:SHC1:SOS2:ACTA2:CBLB [cytoplasm]
Where:
  YWHAZ:VAV2:SHC1:SOS2:ACTA2:CBLB = complex of YWHAZ, VAV2, SHC1, SOS2, ACTA2, CBLB, SOS1, CBL, GRB2, EGF, UBB, ERRFI1, SNRPD2, PIK3R2, PIK3R1, ATP5C1 (ATP5F1C), MT-CO2 (COX2)
References, PMID: 19531499

Reaction 104: Binding
Participants: PIAS3, STAT3
References, PMID: 19569236, 19903771

Reaction 105: Binding
Participants: PPP2R3A, EGFR
References, PMID: 19825976

Reaction 106: Binding
Participants: INPPL1, PPP2R3A
References, PMID: 19825976

Reaction 107: Binding
Participants: APPL2, RBBP7
References, PMID: 15016378

Reaction 108: Binding
Participants: APPL1, RBBP7
References, PMID: 15016378

Reaction 109: Binding
Participants: MTA2, APPL2
References, PMID: 15016378

Reaction 110: Binding
Participants: ZNF259 (ZPR1), EEF1A1
References, PMID: 9852145

Reaction 111: Binding
Participants: STAT3, STAT1
References, PMID: 12070153, 20067773

Reaction 112: Binding
Participants: MYC, CEBPB
References, PMID: 12873812

Reaction 113: Binding
Participants: FOS, JUND
References, PMID: 19015316, 12193410

Reaction 114: Transport
Moves between compartments (not named in the source): PAK1
References, PMID: 18354494

Reaction 115: Transport
Moves between compartments (not named in the source): SFPQ
References, PMID: 19439179

Reaction 116: Transport
Moves between compartments (not named in the source): CDH1
References, PMID: 19641024

Reaction 117: Binding
Participants: EGFR, EGF
References, PMID: 19531499, 19336395, 9029149, 3494473, 8639530, 1856216

Reaction 118: Binding
Participants: CDC42, TNK2
References, PMID: 11394904

Reaction 119: Binding
Participants: DNM1, SRC
References, PMID: 11956154, 9539797

Reaction 120: Binding
Participants: PLCG1, EGFR
References, PMID: 7805859

Reaction 121: Binding
Participants: PIK3R1, GRB2:PTPN11:GAB2 [cytoplasm]
Where:
  GRB2:PTPN11:GAB2 = complex of GRB2, PTPN11, GAB2
References, PMID: 10973965

Reaction 122: Binding
Participants: EGFR, EPS8
References, PMID: 7791787, 7532293

Reaction 123: Binding
Participants: CAV2, SRC
References, PMID: 12091389, 15504032

Reaction 124: Binding
Participants: SHC1, GRB2
References, PMID: 16729043, 8939605, 12577067

Reaction 125: Binding
Participants: EGFR, CSK
References, PMID: 16729043

Reaction 126: Binding
Participants: SH3BGRL, EGFR
References, PMID: 16729043

Reaction 127: Binding
Participants: CAV2, NCK1
References, PMID: 15504032

Reaction 128: Binding
Participants: SH3GL3, DNM1
References, PMID: 12477732

Reaction 129: Binding
Participants: CRK, SOS1
References, PMID: 8810325

Reaction 130: Binding
Participants: GRB2, CRK
References, PMID: 8810325

Reaction 131: Binding
Participants: CAV2, RASA1
References, PMID: 12091389, 15504032

Reaction 132: Binding
Participants: STAT3, SRC
References, PMID: 14963038

Reaction 133: Binding
Participants: RAC1, STAT3
References, PMID: 11021801

Reaction 134: Binding
Participants: STAT1, JAK2
References, PMID: 15284024

Reaction 135: Binding
Participants: EPS15, AP2A1
References, PMID: 9049247

Reaction 136: Binding
Participants: AP2A1, EPN1
References, PMID: 9723620

Reaction 137: Binding
Participants: EPS15L1, EPN1
References, PMID: 9723620

Reaction 138: Binding
Participants: STAT1, JAK1
References, PMID: 15284024

Reaction 139: Binding
Participants: VAV3, PIK3R1
References, PMID: 11094073

Reaction 140: Binding
Participants: PLCG1, VAV3
References, PMID: 11094073

Reaction 141: Binding
Participants: STAT3, PTK2B
References, PMID: 14963038

Reaction 142: Binding
Participants: SRC, PTK2B
References, PMID: 14963038, 18667434

Reaction 143: Binding
Participants: CDC42, MAP3K4
References, PMID: 9305638, 9079650

Reaction 144: Binding
Participants: RAC1, MAP3K4
References, PMID: 9305638, 9079650

Reaction 145: Binding
Participants: CDC42, MAP3K1
References, PMID: 9305638

Reaction 146: Binding
Participants: RAC1, MAP3K1
References, PMID: 9305638

Reaction 147: Binding
Participants: MAPK1, EGFR
References, PMID: 14612544, 12556561

Reaction 148: Binding
Participants: MAP2K1, EGFR
References, PMID: 12556561

Reaction 149: Binding
Participants: SRC, GAB2
References, PMID: 12464621

Reaction 150: Binding
Participants: HRAS, MAP3K1
References, PMID: 7744823

Reaction 151: Binding
Participants: CBL, PLCG1
References, PMID: 12061819, 12803489

Reaction 152: Binding
Participants: MAPK1, TNIP1
References, PMID: 12220502

Reaction 153: Binding
Participants: SHC1, SOS2
References, PMID: 10675333

Reaction 154: Binding
Participants: SHC1, SOS1
References, PMID: 10675333

Reaction 155: Binding
Participants: EGFR, ADRBK1 (GRK2)
References, PMID: 18463167

Reaction 156: Binding
Participants: PAK1, NCK1
References, PMID: 10026169

Reaction 157: Binding
Participants: NCK1, SOS1
References, PMID: 10026169

Reaction 158: Binding
Participants: NCK1, PKN2
References, PMID: 10026169

Reaction 159: Binding
Participants: PAK1, NCK2
References, PMID: 10026169

Reaction 160: Binding
Participants: NCK2, PKN2
References, PMID: 10026169

Reaction 161: Binding
Participants: NCK2, SOS1
References, PMID: 10026169

Reaction 162: Binding
Participants: SOS1, PLCG1
References, PMID: 10913276

Reaction 163: Binding
Participants: EGFR, IL17RD
References, PMID: 18096367

Reaction 164: Binding
Participants: CAV1, MAPK1
References, PMID: 12388423, 10781609

Reaction 165: Binding
Participants: CAV1, MAPK3
References, PMID: 12388423, 10781609

Reaction 166: Binding
Participants: GRB14, MAP3K14
References, PMID: 12853971

Reaction 167: Binding
Participants: GRB7, MAP3K14
References, PMID: 12853971

Reaction 168: Binding
Participants: MAP3K14, GRB10
References, PMID: 12853971

Reaction 169: Binding
Participants: CAV1, PLD1
References, PMID: 12429840, 10090765

Reaction 170: Binding
Participants: SHC1, EPS8
References, PMID: 7791787

Reaction 171: Binding
Participants: STXBP1, PLD2
References, PMID: 14744865

Reaction 172: Binding
Participants: STXBP1, PLD1
References, PMID: 14744865

Reaction 173: Binding
Participants: CAV1, GRB7
References, PMID: 11075810

Reaction 174: Binding
Participants: RASA1, SOCS3
References, PMID: 11331873

Reaction 175: Binding
Participants: STAT5A
References, PMID: 20067773

Reaction 176: Binding
Participants: STAT1
References, PMID: 20067773

Reaction 177: Binding
Participants: STAT3
References, PMID: 20067773

Reaction 178: Transport
Moves between compartments (not named in the source): ANXA2
References, PMID: 17395158

Reaction 179: Transport
Moves between compartments (not named in the source): PTPN11
References, PMID: 17395158

Reaction 180: Binding
Participants: PTPN11, ANXA2
References, PMID: 17395158

Reaction 181: Binding
Participants: CTNND1, PTPN6
References, PMID: 10835420

Reaction 182: Binding
Participants: PLD2, PLCG1
References, PMID: 12646582

Reaction 183: Binding
Participants: SHC1, MAP3K1
References, PMID: 9733714

Reaction 184: Binding
Participants: PRKCA, PLD2
References, PMID: 11459228

Reaction 185: Binding
Participants: PLD1, EGFR
References, PMID: 11459228

Reaction 186: Binding
Participants: GRB2, MAP3K1
References, PMID: 9733714

Reaction 187: Binding
Participants: PRKCA, PLD1
References, PMID: 11459228

Reaction 188: Binding
Participants: ASAP1, SH3KBP1
References, PMID: 15090612

Reaction 189: Binding
Participants: REPS2, ASAP1
References, PMID: 12149250

Reaction 190: Binding
Participants: SHC1, CEACAM1
References, PMID: 15467833

Reaction 191: Binding
Participants: NCOA3, PAK1
References, PMID: 20159552

Reaction 192: Binding
Participants: MAPK7, YWHAB
References, PMID: 14679215

Reaction 193: Binding
Participants: SHC1, SOS1:GRB2 [cytoplasm]
Where:
  SOS1:GRB2 = complex of SOS1, GRB2
References, PMID: 9544989, 8490966

Reaction 194: Binding
Participants: PIK3R1, GAB2
References, PMID: 10973965

Reaction 195: Binding
Participants: PIK3R1, CBLB
References, PMID: 10086340

Reaction 196: Binding
Participants: SH3GL3, WASL
References, PMID: 12477732

Reaction 197: Binding
Participants: SHC1, PIK3R2
References, PMID: 8662998

Reaction 198: Binding
Participants: SHC1, PIK3R1
References, PMID: 8662998

Reaction 199: Binding
Participants: PIK3C2B, EGFR
References, PMID: 11533253

Reaction 200: Binding
Participants: CBL, PIK3R2
References, PMID: 11994282, 8662998

Reaction 201: Binding
Participants: NCOA3, PTK2
References, PMID: 20159552

Reaction 202: Binding
Participants: CBL, PIK3R1
References, PMID: 11994282, 8662998

Reaction 203: Binding
Participants: PRKAR1A, GRB2
References, PMID: 9050991

Reaction 204: Binding
Participants: JAK2, PTPN12
References, PMID: 11731619

Reaction 205: Binding
Participants: SHC1, AP2A1
References, PMID: 11302736

Reaction 206: Binding
Participants: PTPN12, GRB2
References, PMID: 9135065

Reaction 207: Binding
Participants: CRK, EGFR
References, PMID: 9642287, 9617486

Reaction 208: Binding
Participants: GRB2, HTT
References, PMID: 9079622

Reaction 209: Binding
Participants: HTT, EGFR
References, PMID: 9079622

Reaction 210: Binding
Participants: RASA1, HTT
References, PMID: 9079622

Reaction 211: Binding
Participants: FLOT2, FLOT1
References, PMID: 19318123

Reaction 212: Binding
Participants: MAP3K14:RIPK1 [cytoplasm], EGFR
Where:
  MAP3K14:RIPK1 = complex of MAP3K14, RIPK1
References, PMID: 11116146

Reaction 213: Binding
Participants: PTK6, EGFR
References, PMID: 8940083

Reaction 214: Binding
Participants: MAP2K1, MAPK1
References, PMID: 11823456

Reaction 215: Binding
Participants: MAPK14, MAP2K1
References, PMID: 12697810

Reaction 216: Binding
Participants: RELA, NFKB1:ACTN4 [Nucleus]
Where:
  NFKB1:ACTN4 = complex of NFKB1, ACTN4
References, PMID: 18215660

Reaction 217: Binding
Participants: RPS6KA2, MAPK3
References, PMID: 12832467

Reaction 218: Binding
Participants: EPS8, ABI1
References, PMID: 11099046, 10499589, 14565974, 11524436

Reaction 219: Binding
Participants: PLSCR1, EGFR
References, PMID: 12871937, 12009895

Reaction 220: Binding
Participants: RAF1, RFXANK
References, PMID: 10329666

Reaction 221: Binding
Participants: MAPK1, ELK1
References, PMID: 8586671, 11279280

Reaction 222: Binding
Participants: MAPK3, MAP2K3
References, PMID: 8226933

Reaction 223: Binding
Participants: CAV1, EGFR:PTK2:SRC [membrane]
Where:
  EGFR:PTK2:SRC = complex of EGFR, PTK2, SRC
References, PMID: 19625610

Reaction 224: Transport
Moves between compartments (not named in the source): CTBP1
References, PMID: 18354494

Reaction 225: Binding
Participants: PRKCZ, RICTOR
References, PMID: 20978191

Reaction 226: Binding
Participants: PRKCZ, MAP2K5
References, PMID: 11158308

Reaction 227: Binding
Participants: JAK1, STAT3
References, PMID: 15284024

Reaction 228: Binding
Participants: RELA, NFKB1
References, PMID: 20110362

Reaction 229: Binding
Participants: GRB2, FAM59A (GAREM1)
References, PMID: 19509291

Reaction 230: Binding
Participants: STAT3, EGFR
References, PMID: 14498832, 15950906, 20032199

Reaction 231: Binding
Participants: PLCG1, SRC
References, PMID: 18594017

Reaction 232: Binding
Participants: CBL, ABI1
References, PMID: 17395426

Reaction 233: Binding
Participants: PRKCD:EGFR [cytoplasm], SHC1
Where:
  PRKCD:EGFR = complex of PRKCD, EGFR
References, PMID: 17956904

Reaction 234: Binding
Participants: PLCE1, SIAH2
References, PMID: 17998205

Reaction 235: Binding
Participants: YWHAB, PPP1R12A
References, PMID: 18094049

Reaction 236: Binding
Participants: NFKB1:ACTN4 [cytoplasm], RELA
References, PMID: 18215660

Reaction 237: Binding
Participants: ATXN2, EGFR
References, PMID: 18602463

Reaction 238: Binding
Participants: CDK5, PLD2
References, PMID: 18625302

Reaction 239: Binding
Participants: AKT1:PDPK1, CC2D1A:EGFR
Takes place in: cytoplasm
Where:
  AKT1:PDPK1 = complex of AKT1, PDPK1
  CC2D1A:EGFR = complex of CC2D1A, EGFR
References, PMID: 18662999

Reaction 240: Binding
Participants: CC2D1A, EGFR
References, PMID: 18662999

Reaction 241: Binding
Participants: AKT1, PDPK1
References, PMID: 18662999

Reaction 242: Binding
Participants: CC2D1A, PDPK1
References, PMID: 18662999

Reaction 243: Binding
Participants: SRC, PTPN23
References, PMID: 18835089

Reaction 244: Binding
Participants: MAPK3, MAPK14
References, PMID: 12697810

Reaction 245: Binding
Participants: MAPK3, MAP2K2
References, PMID: 8226933

Reaction 246: Binding
Participants: MAPK1, MAPK14
References, PMID: 12697810

Reaction 247: Binding
Participants: MAPK3, MAP2K1
References, PMID: 8226933

Reaction 248: Binding
Participants: CRK, MAPK8
References, PMID: 11432831

Reaction 249: Binding
Participants: MAPK3, ELK1
References, PMID: 8586671

Reaction 250: Binding
Participants: EGFR, EPS15
References, PMID: 9049247

Reaction 251: Binding
Participants: GRB2, REPS1
References, PMID: 9395447

Reaction 252: Binding
Participants: CRK, REPS1
References, PMID: 9395447

Reaction 253: Binding
Participants: GAB1, PTPN11
References, PMID: 10788507, 15952937, 14665621, 8596638

Reaction 254: Binding
Participants: GAB1, PLCG1
References, PMID: 8596638

Reaction 255: Binding
Participants: GAB1, GRB2
References, PMID: 8596638

Reaction 256: Binding
Participants: GRB10, EGFR
References, PMID: 9006901

Reaction 257: Binding
Participants: PRKCA, EGFR
References, PMID: 12878187

Reaction 258: Binding
Participants: CBLC, GRB2
References, PMID: 10086340

Reaction 259: Binding
Participants: GRB2, CBLB
References, PMID: 10086340

Reaction 260: Binding
Participants: EGFR, CBLB
References, PMID: 10086340

Reaction 261: Binding
Participants: CAV1, EGFR
References, PMID: 19483462, 10781609

Reaction 262: Binding
Participants: CBLC, CRK
References, PMID: 10362357

Reaction 263: Binding
Participants: CBLC, EGFR
References, PMID: 10362357

Reaction 264: Binding
Participants: SHC1, PLSCR1
References, PMID: 12871937, 12009895

Reaction 265: Binding
Participants: MAPK1, RPS6KA2
References, PMID: 12832467

Reaction 266: Binding
Participants: EGFR, ERBB2
References, PMID: 10233167

Reaction 267: Binding
Participants: EPS8, USP6NL
References, PMID: 11099046, 8700527

Reaction 268: Binding
Participants: MAPK1, RPS6KA3
References, PMID: 12832467

Reaction 269: Binding
Participants: GRB2, PIK3R1
References, PMID: 8662998

Reaction 270: Binding
Participants: MAPK3, RPS6KA3
References, PMID: 12832467

Reaction 271: Binding
Participants: MAPK1, RPS6KA1
References, PMID: 12832467

Reaction 272: Binding
Participants: RPS6KA1, MAPK3
References, PMID: 12832467

Reaction 273: Binding
Participants: MAPK1, SNCA
References, PMID: 11279280

Reaction 274: Binding
Participants: PTPN5, MAPK1
References, PMID: 9857190

Reaction 275: Binding
Participants: PTPN5, MAPK3
References, PMID: 9857190

Reaction 276: Binding
Participants: MAPK1, PTPRR
References, PMID: 9857190

Reaction 277: Binding
Participants: MAPK3, PTPRR
References, PMID: 9857190

Reaction 278: Binding
Participants: PTPN11, GAB2
References, PMID: 10788507, 14665621, 8596638, 10973965

Reaction 279: Binding
Participants: GRB2, GAB2
References, PMID: 10973965

Reaction 280: Binding
Participants: SRC, EGFR
References, PMID: 18448311, 10075741

Reaction 281: Binding
Participants: MAP2K5, MAPK7
References, PMID: 10473620, 9790194, 14583600

Reaction 282: Binding
Participants: MAP3K3, MAP2K5
References, PMID: 10593883

Reaction 283: Binding
Participants: PTPN11, EGFR
References, PMID: 17395158, 7673163

Reaction 284: Binding
Participants: EGFR, PTPN6
References, PMID: 7673163

Reaction 285: Binding
Participants: VAV3, EGFR
References, PMID: 10938113

Reaction 286: Binding
Participants: VAV2, EGFR
References, PMID: 10938113, 10618391

Reaction 287: Binding
Participants: VAV1, EGFR
References, PMID: 10938113

Reaction 288: Binding
Participants: PIK3C2B, GRB2
References, PMID: 11533253

Reaction 289: Binding
Participants: NCK1, DOK2
References, PMID: 10508618, 10428862

Reaction 290: Binding
Participants: RASA1, DOK2
References, PMID: 10508618, 10428862

Reaction 291: Binding
Participants: EGFR, DOK2
References, PMID: 10508618

Reaction 292: Binding
Participants: PLD2, EGFR
References, PMID: 9837959

Reaction 293: Binding
Participants: PLCG1, PITPNA
References, PMID: 7761838

Reaction 294: Binding
Participants: PITPNA, EGFR
References, PMID: 7761838

Reaction 295: Binding
Participants: MAP2K2, MAPK1
References, PMID: 11823456

Reaction 296: Binding
Participants: ERRFI1, EGFR
References, PMID: 11843178, 15556944

Reaction 297: Binding
Participants: CASP9, MAPK1
References, PMID: 12792650

Reaction 298: Binding
Participants: CASP9, MAPK3
References, PMID: 12792650

Reaction 299: Binding
Participants: MAP3K1, MAP2K1
References, PMID: 8385802

Reaction 300: Binding
Participants: PRKAR1A, EGFR
References, PMID: 9050991

Reaction 301: Binding
Participants: MAPK3, JUN
References, PMID: 14676207

Reaction 302: Binding
Participants: HRAS, RAF1
References, PMID: 19914712

Reaction 303: Binding
Participants: CBL, CRKL
References, PMID: 8662998

Reaction 304: Binding
Participants: STAT1, SRC
References, PMID: 10358079

Reaction 305: Binding
Participants: CRK, CBL
References, PMID: 8662998

Reaction 306: Binding
Participants: SHC1, CBL
References, PMID: 8662998

Reaction 307: Binding
Participants: GRB2, CBL
References, PMID: 8662998

Reaction 308: Binding
Participants: STAT5A, SRC
References, PMID: 10358079

Reaction 309: Binding
Participants: STAT5A, EGFR
References, PMID: 10358079, 16729043

Reaction 310: Binding
Participants: CBL, EGFR
References, PMID: 19531499, 19173594, 17182860, 19531065, 18045238, 8662998

Reaction 311: Binding
Participants: SH3GL2, SH3KBP1
References, PMID: 11894095

Reaction 312: Binding
Participants: CBL, SH3KBP1
References, PMID: 12177062, 11894095

Reaction 313: Binding
Participants: RASA1, EGFR
References, PMID: 1633149, 1850098

Reaction 314: Binding
Participants: HTT, HIP1
References, PMID: 12781365, 9147654

Reaction 315: Binding
Participants: PLCG1, GIT1
References, PMID: 14523024

Reaction 316: Binding
Participants: SHC1, EGFR
References, PMID: 9544989, 8702728

Reaction 317: Binding
Participants: GRB2, EGFR
References, PMID: 19531065, 7518560, 20032199, 12577067, 14498832, 17991782

Reaction 318: Binding
Participants: GRB2, REPS2
References, PMID: 9422736, 10393179

Reaction 319: Binding
Participants: RALB, RALBP1
References, PMID: 9422736, 10393179

Reaction 320: Binding
Participants: RALBP1, REPS2
References, PMID: 9422736, 9395447

Reaction 321: Binding
Participants: HRAS, RALGDS
References, PMID: 8550624, 7935463

Reaction 322: Binding
Participants: NCK1, EGFR
References, PMID: 9843575, 1333047

Reaction 323: Binding
Participants: NCK2, EGFR
References, PMID: 9843575, 9737977

Reaction 324: Binding
Participants: MAP3K14, EGFR
References, PMID: 11116146

Reaction 325: Binding
Participants: SOS1, GRB2
References, PMID: 11726515, 10362652

Reaction 326: Binding
Participants: EGFR, RIPK1
References, PMID: 11116146

Reaction 327: Binding
Participants: STAT5B, STAT3
References, PMID: 10558875

Reaction 328: Binding
Participants: MAP2K7, MAPK8
References, PMID: 10506143

Reaction 329: Binding
Participants: GRB2, PTPN11
References, PMID: 8702859, 10973965

Reaction 330: Binding
Participants: PAK1, GRB2
References, PMID: 10954714, 12522133

Reaction 331: Binding
Participants: PAK1, EGFR
References, PMID: 10954714, 12522133

Reaction 332: Binding
Participants: FOS, JUN
References, PMID: 10779323

Reaction 333: Binding
Participants: PLCE1, RAP1A
References, PMID: 12444546, 11022048

Reaction 334: Binding
Participants: BRAF, KRAS
References, PMID: 19223544

Reaction 335: Binding
Participants: BRAF, IQGAP1
References, PMID: 17563371, 18567582

Reaction 336: Binding
Participants: GRB2, MAP4K1
References, PMID: 9346925

Reaction 337: Binding
Participants: HRAS, PLCE1
References, PMID: 12444546, 11022048

Reaction 338: Binding
Participants: BRAF, RAF1
References, PMID: 1971006

Reaction 339: Binding
Participants: PRKCZ, MAPK7
References, PMID: 11158308

Reaction 340: Binding
Participants: PLCG1, RAC1
References, PMID: 19264842

Reaction 341: Binding
Participants: GAB1, PXN:PTPN11 [cytoplasm]
Where:
  PXN:PTPN11 = complex of PXN, PTPN11
References, PMID: 14665621

Reaction 342: Binding
Participants: PXN, GAB1
References, PMID: 16717135, 14665621

Reaction 343: Binding
Participants: JAK2, STAT3
References, PMID: 15284024

Reaction 344: Binding
Participants: DNM1, PLCG1
References, PMID: 15252117

Reaction 345: Binding
Participants: GRB2, TNK2
References, PMID: 11394904

Reaction 346: Binding
Participants: SHC1, INPPL1
References, PMID: 19770167, 11349134

Reaction 347: Binding
Participants: EGFR, TNK2
References, PMID: 18262180, 17182860

Reaction 348: Binding
Participants: PRKCD, SP1
References, PMID: 19169273

Reaction 349: Binding
Participants: GAB1:EGFR [cytoplasm], FAM59A (GAREM1)
Where:
  GAB1:EGFR = complex of GAB1, EGFR
References, PMID: 19509291

Reaction 350: Binding
Participants: FAM59A (GAREM1), PTPN11
References, PMID: 19509291

Reaction 351: Binding
Participants: GRB2:FAM59A (GAREM1) [cytoplasm], EGFR
Where:
  GRB2:FAM59A (GAREM1) = complex of GRB2, FAM59A (GAREM1)
References, PMID: 19509291

Reaction 352: Binding
Participants: MAP3K2, SH2D2A
References, PMID: 11073940, 12640115

Reaction 353: Binding
Participants: FRS2, GRB2
References, PMID: 12974390

Reaction 354: Binding
Participants: FRS2, PTPN11
References, PMID: 12974390

Reaction 355: Binding
Participants: FRS2, EGFR
References, PMID: 12974390

Reaction 356: Binding
Participants: CBL, SPRY2
References, PMID: 11983899, 12234920, 12402043, 12815057

Reaction 357: Transport
Moves between compartments (not named in the source): SPRY2
References, PMID: 10887178

Reaction 358: Binding
Participants: PTPN1, EGFR
References, PMID: 9050838, 18253097

Reaction 359: Binding
Participants: RALA, PLD1:PLD2
Where:
  PLD1:PLD2 = complex of PLD1, PLD2
References, PMID: 10611224

Reaction 360: Binding
Participants: RAP1A, RALGDS
References, PMID: 10022812

Reaction 361: Binding
Participants: STAMBP, EGFR
References, PMID: 15314065

Reaction 362: Binding
Participants: PTK6, PXN
References, PMID: 15572663

Reaction 363: Binding
Participants: RAB5A, RIN1
References, PMID: 19723633, 11703925

Reaction 364: Binding
Participants: HDAC1, TGIF1
References, PMID: 11226163

Reaction 365: Binding
Participants: RAF1, MAP2K1
References, PMID: 12644307, 9677429

Reaction 366: Binding
Participants: MAPK1, PEBP1
References, PMID: 10757792

Reaction 367: Binding
Participants: PEBP1, RAF1
References, PMID: 10757792, 19103740

Reaction 368: Binding
Participants: SOCS3, EGFR
References, PMID: 12070153

Reaction 369: Binding
Participants: STAT1, EGFR
References, PMID: 12070153, 8524316

Reaction 370: Binding
Participants: GRIM19 (NDUFA13), STAT3
References, PMID: 14498832, 12628925

Reaction 371: Phosphorylation
TLN1 -> TLN1 {O4'-phospho-L-tyrosine at 70, O4'-phospho-L-tyrosine at 26, O4'-phospho-L-tyrosine at 2530}

Reaction 372: Phosphorylation
PRPF4B (PRP4K) -> PRPF4B (PRP4K) {O4'-phospho-L-tyrosine at 849} [cytoplasm]

Reaction 373: Phosphorylation
PEBP1 -> PEBP1 {O-phospho-L-serine at 153} [cytoplasm]
Catalysed by: PRKCZ
References, PMID: 12551925

Reaction 374: Phosphorylation
ATF1 -> ATF1 {O-phospho-L-serine at 63} [Nucleus]
Catalysed by: RPS6KA5
References, PMID: 12414794

Reaction 375: Phosphorylation
RAF1 -> RAF1 {O-phospho-L-threonine at 269} [cytoplasm]
Catalysed by: KSR1
References, PMID: 19766101

Reaction 376: Phosphorylation
AFAP1L2 -> AFAP1L2 {O4'-phospho-L-tyrosine at 413}

Reaction 377: Phosphorylation
SH2D3C -> SH2D3C {phosphorylated} [cytoplasm]
Catalysed by: MAPK1
References, PMID: 10692442

Reaction 378: Phosphorylation
DDX3X -> DDX3X {phosphorylated}

Reaction 379: Phosphorylation
MARVELD2 -> MARVELD2 {O4'-phospho-L-tyrosine at 23}

Reaction 380: Phosphorylation
CSK -> CSK {O4'-phospho-L-tyrosine at 184} [cytoplasm]

Reaction 381: Phosphorylation
TFRC -> TFRC {O4'-phospho-L-tyrosine at 20}

Reaction 382: Phosphorylation
S100A11 -> S100A11 {O4'-phospho-L-tyrosine at 30} [cytoplasm]

Reaction 383: Phosphorylation
RFXANK -> RFXANK {phosphorylated} [cytoplasm]
Catalysed by: RAF1
References, PMID: 10329666

Reaction 384: Phosphorylation
MAP2K5 -> MAP2K5 {phosphorylated}
Catalysed by: MAP3K2
References, PMID: 12640115

Reaction 385: Phosphorylation
ITCH -> ITCH {O4'-phospho-L-tyrosine at 302} [cytoplasm]

Reaction 386: Phosphorylation
STAT3 -> STAT3 {O4'-phospho-L-tyrosine at 705, O4'-phospho-L-tyrosine at 539, O-phospho-L-serine at 727}

Reaction 387: Phosphorylation
CDV3 -> CDV3 {O4'-phospho-L-tyrosine at 244} [cytoplasm]

Reaction 388: Phosphorylation
MT-CO2 (COX2) -> MT-CO2 (COX2) {phosphorylated} [Mitochondria]

Reaction 389: Phosphorylation
NCOA3 -> NCOA3 {O-phospho-L-serine at 660, O-phospho-L-serine at 676, O-phospho-L-serine at 836} [cytoskeletal]
Catalysed by: PAK1
References, PMID: 20159552

Reaction 390: Ubiquitination
EGFR -> EGFR {ubiquitinated lysine} [cytoplasm]
Catalysed by: CBL
References, PMID: 19531065, 15465819

Reaction 391: Phosphorylation
ANXA2 -> ANXA2 {O4'-phospho-L-tyrosine at 334, O4'-phospho-L-tyrosine at 335, O4'-phospho-L-tyrosine at 48, O4'-phospho-L-tyrosine at 206, O4'-phospho-L-tyrosine at 42, O4'-phospho-L-tyrosine at 256} [cytoplasm]

Reaction 392: Phosphorylation
MAP2K1 -> MAP2K1 {O-phospho-L-serine at 218, O-phospho-L-serine at 222} [cytoplasm]
Catalysed by: ARAF
References, PMID: 8621729

Reaction 393: Phosphorylation
ABL1 -> ABL1 {O4'-phospho-L-tyrosine at 226, O4'-phospho-L-tyrosine at 393} [cytoplasm]

Reaction 394: Phosphorylation
BCAR3 -> BCAR3 {O4'-phospho-L-tyrosine at 266} [cytoplasm]

Reaction 395: Phosphorylation
MAP3K3 -> MAP3K3 {phosphorylated} [cytoplasm]
Catalysed by: MAP3K3
References, PMID: 10593883

Reaction 396: Phosphorylation
PTPN6 -> PTPN6 {O4'-phospho-L-tyrosine at 536} [cytoplasm]

Reaction 397: Phosphorylation
SOS1 -> SOS1 {phosphorylated} [cytoplasm]

Reaction 398: Phosphorylation
SLC25A6 -> SLC25A6 {phosphorylated} [cytoplasm]

Reaction 399: Phosphorylation
CASP9 -> CASP9 {O-phospho-L-threonine at 125} [cytoplasm]
Catalysed by: MAPK1
References, PMID: 12792650

Reaction 400: Phosphorylation
PEBP1 -> PEBP1 {O-phospho-L-serine at 153} [cytoplasm]
Catalysed by: PRKCG
References, PMID: 12551925

Reaction 401: Phosphorylation
PIK3R2 -> PIK3R2 {O4'-phospho-L-tyrosine at 464} [cytoplasm]

Reaction 402: Phosphorylation
MAPK8 -> MAPK8 {O4'-phospho-L-tyrosine at 185} [cytoplasm]

Reaction 403: Phosphorylation
PTEN -> PTEN {O-phospho-L-serine at 380} [cytoplasm]

Reaction 404: Phosphorylation
BAIAP2L1 -> BAIAP2L1 {O4'-phospho-L-tyrosine at 274}

Reaction 405: Phosphorylation
VAV2 -> VAV2 {O4'-phospho-L-tyrosine at 172, O4'-phospho-L-tyrosine at 159, O4'-phospho-L-tyrosine at 142} [cytoplasm]
Catalysed by: EGFR
References, PMID: 12454019, 10618391

Reaction 406: Phosphorylation
AHNAK -> AHNAK {O4'-phospho-L-tyrosine at 836, O4'-phospho-L-tyrosine at 1469, O4'-phospho-L-tyrosine at 715, O4'-phospho-L-tyrosine at 5089, O4'-phospho-L-tyrosine at 5836}

Reaction 407: Phosphorylation
EPS8 -> EPS8 {O4'-phospho-L-tyrosine at 485}

Reaction 408: Phosphorylation
NEDD9 -> NEDD9 {O4'-phospho-L-tyrosine at 241, O4'-phospho-L-tyrosine at 317, O4'-phospho-L-tyrosine at 261, O4'-phospho-L-tyrosine at 166, O4'-phospho-L-tyrosine at 92, O4'-phospho-L-tyrosine at 214, O4'-phospho-L-tyrosine at 345} [cytoplasm]

Reaction 409: Phosphorylation
DDX6 -> DDX6 {O4'-phospho-L-tyrosine at 473}

Reaction 410: Phosphorylation
CALM2 (CALM1) -> CALM2 (CALM1) {O4'-phospho-L-tyrosine at 100}

Reaction 411: Phosphorylation
ITLN2 -> ITLN2 {phosphorylated} [cytoplasm]

Reaction 412: Phosphorylation
CDH2 -> CDH2 {phosphorylated} [cytoplasm]

Reaction 413: Phosphorylation
INSR -> INSR {O4'-phospho-L-tyrosine at 1189} [cytoplasm]

Reaction 414: Phosphorylation
VAV3 -> VAV3 {phosphorylated} [cytoplasm]

Reaction 415: Phosphorylation
ANTXR1 -> ANTXR1 {phosphorylated}

Reaction 416: Phosphorylation
CREB1 -> CREB1 {O-phospho-L-serine at 119} [cytoplasm]

Reaction 417: Phosphorylation
KIRREL (KIRREL1) -> KIRREL (KIRREL1) {O4'-phospho-L-tyrosine at 724, O4'-phospho-L-tyrosine at 721}

Reaction 418: Phosphorylation
WASL -> WASL {O4'-phospho-L-tyrosine at 256} [cytoplasm]

Reaction 419: Phosphorylation
CCDC50 -> CCDC50 {O4'-phospho-L-tyrosine at 145, O4'-phospho-L-tyrosine at 144} [cytoplasm]

Reaction 420: Ubiquitination
TNK2 -> TNK2 {ubiquitinated lysine} [cytoplasm]
Catalysed by: NEDD4
References, PMID: 20086093

Reaction 421: Phosphorylation
GSK3A -> GSK3A {O-phospho-L-serine at 21, O4'-phospho-L-tyrosine at 279} [cytoplasm]

Reaction 422: Ubiquitination
ITCH -> ITCH {ubiquitinated lysine} [cytoplasm]
Catalysed by: ITCH
References, PMID: 19341794

Reaction 423: Phosphorylation
SHB -> SHB {O4'-phospho-L-tyrosine at 114, O4'-phospho-L-tyrosine at 268, O4'-phospho-L-tyrosine at 246}

Reaction 424: Phosphorylation
LSR -> LSR {O4'-phospho-L-tyrosine at 372}

Reaction 425: Phosphorylation
PRKCZ -> PRKCZ {phosphorylated} [cytoplasm]

Reaction 426: Phosphorylation
MAGI1 -> MAGI1 {O4'-phospho-L-tyrosine at 376}

Reaction 427: Phosphorylation
TOM1L1 -> TOM1L1 {phosphorylated} [cytoplasm]

Reaction 428: Phosphorylation
PHLPP1 -> PHLPP1 {O4'-phospho-L-tyrosine at 1200}

Reaction 429: Phosphorylation
PKP3 -> PKP3 {O4'-phospho-L-tyrosine at 195, O4'-phospho-L-tyrosine at 176, O4'-phospho-L-tyrosine at 84}

Reaction 430: Phosphorylation
CBLB -> CBLB {O4'-phospho-L-tyrosine at 889, O4'-phospho-L-tyrosine at 665, O4'-phospho-L-tyrosine at 363} [cytoplasm]

Reaction 431: Phosphorylation
ACTB -> ACTB {O4'-phospho-L-tyrosine at 53, O4'-phospho-L-tyrosine at 198, O4'-phospho-L-tyrosine at 169, O4'-phospho-L-tyrosine at 91} [cytoplasm]

Reaction 432: Phosphorylation
TFG -> TFG {O4'-phospho-L-tyrosine at 392}

Reaction 433: Phosphorylation
ATP1A1 -> ATP1A1 {O4'-phospho-L-tyrosine at 55, O4'-phospho-L-tyrosine at 260, O4'-phospho-L-tyrosine at 10} [cytoplasm]

Reaction 434: Phosphorylation
INPPL1 -> INPPL1 {O4'-phospho-L-tyrosine at 986, O4'-phospho-L-tyrosine at 886, O4'-phospho-L-tyrosine at 987, O-phospho-L-serine at 1003, O4'-phospho-L-tyrosine at 1135} [cytoplasm]

Reaction 435: Phosphorylation
PKP4 -> PKP4 {O4'-phospho-L-tyrosine at 1168, O4'-phospho-L-tyrosine at 478, O4'-phospho-L-tyrosine at 470, O4'-phospho-L-tyrosine at 415, O4'-phospho-L-tyrosine at 420} [cytoplasm]

Reaction 436: Phosphorylation
ELK1 -> ELK1 {phosphorylated}

Reaction 437: Phosphorylation
MAP3K1 -> MAP3K1 {phosphorylated} [Golgi complex]

Reaction 438: Phosphorylation
SGK223 -> SGK223 {O4'-phospho-L-tyrosine at 411}

Reaction 439: Phosphorylation
CD59 -> CD59 {O4'-phospho-L-tyrosine at 86, O4'-phospho-L-tyrosine at 29} [cytoplasm]

Reaction 440: Phosphorylation
ANXA1 -> ANXA1 {O4'-phospho-L-tyrosine at 39, O4'-phospho-L-tyrosine at 207}

Reaction 441: Phosphorylation
ESYT1 -> ESYT1 {O4'-phospho-L-tyrosine at 822}

Reaction 442: Phosphorylation
PYGB -> PYGB {O4'-phospho-L-tyrosine at 197}

Reaction 443: Phosphorylation
GJA1 -> GJA1 {O-phospho-L-serine at 255} [cytoplasm]
Catalysed by: MAPK7
References, PMID: 12637502

Reaction 444: Phosphorylation
DSP -> DSP {O4'-phospho-L-tyrosine at 56}

Reaction 445: Phosphorylation
CDK2 -> CDK2 {O4'-phospho-L-tyrosine at 15} [cytoplasm]

Reaction 446: Phosphorylation
ERBB2 -> ERBB2 {O4'-phospho-L-tyrosine at 1139, O4'-phospho-L-tyrosine at 1248} [plasma membrane]

Reaction 447: Phosphorylation
TNS4 -> TNS4 {O4'-phospho-L-tyrosine at 284, O4'-phospho-L-tyrosine at 150}

Reaction 448: Phosphorylation
RGS16 -> RGS16 {O4'-phospho-L-tyrosine at 177, O4'-phospho-L-tyrosine at 168} [cytoplasm]
Catalysed by: EGFR
References, PMID: 11602604

Reaction 449: Phosphorylation
SPRY3 -> SPRY3 {O4'-phospho-L-tyrosine at 27} [cytoplasm]

Reaction 450: Phosphorylation
PFN1 -> PFN1 {O4'-phospho-L-tyrosine at 129} [cytoplasm]

Reaction 451: Phosphorylation
EIF4G1 -> EIF4G1 {O-phospho-L-serine at 1147} [cytoplasm]

Reaction 452: Phosphorylation
EPS8 -> EPS8 {phosphorylated} [cytoplasm]
Catalysed by: SRC
References, PMID: 10395945

Reaction 453: Phosphorylation
MPZL1 -> MPZL1 {O4'-phospho-L-tyrosine at 263} [cytoplasm]

Reaction 454: Phosphorylation
CYLD -> CYLD {phosphorylated}

Reaction 455: Phosphorylation
EGFR -> EGFR {O4'-phospho-L-tyrosine at 1110, O4'-phospho-L-tyrosine at 1197, O4'-phospho-L-tyrosine at 1172, O4'-phospho-L-tyrosine at 1092, O4'-phospho-L-tyrosine at 1016} [cytoplasm]
Catalysed by: EGFR
References, PMID: 2994718, 2543678, 2783412, 3494472, 16273093, 9335547

Reaction 456: Phosphorylation
ELK1 -> ELK1 {phosphorylated} [cytoplasm]
Catalysed by: MAPK3
References, PMID: 8586671

Reaction 457: Acetylation
HIST3H3 (H3-4) -> HIST3H3 (H3-4) {n-acetyl-lysine at 15} [cytoplasm]
Catalysed by: HAT1
References, PMID: 10911985

Reaction 458: Phosphorylation
UBASH3B -> UBASH3B {O4'-phospho-L-tyrosine at 19}

Reaction 459: Phosphorylation
SMAD2 -> SMAD2 {O-phospho-L-serine at 255, O-phospho-L-serine at 250, O-phospho-L-threonine at 220, O-phospho-L-serine at 245} [cytoplasm]
Catalysed by: MAPK1
References, PMID: 10197981

Reaction 460: Phosphorylation
ARHGEF7 -> ARHGEF7 {phosphorylated} [cytoplasm]

Reaction 461: Phosphorylation
SDC1 -> SDC1 {O4'-phospho-L-tyrosine at 309}

Reaction 462: Phosphorylation
RPL30 -> RPL30 {O4'-phospho-L-tyrosine at 74}

Reaction 463: Phosphorylation
PTPN6 -> PTPN6 {O4'-phospho-L-tyrosine at 536} [cytoplasm]
Catalysed by: EGFR
References, PMID: 7518460

Reaction 464: Phosphorylation
PHLDB2 -> PHLDB2 {O4'-phospho-L-tyrosine at 894, O4'-phospho-L-tyrosine at 324, O4'-phospho-L-tyrosine at 567} [cytoplasm]

Reaction 465: Phosphorylation
STK11 -> STK11 {O-phospho-L-serine at 428} [cytoplasm]

Reaction 466: Phosphorylation
MYO6 -> MYO6 {O4'-phospho-L-tyrosine at 1137} [cytoplasm]